Organism: Arabidopsis thaliana
Cofactors: FAD
EC: 1.1.1.194;1.1.1.195

Function:
Mediates oxidation of cinnamyl alcohol and of p-hydroxylated derivatives of cinnamyl alcohol (i.e. the monolignols p-coumaryl-, coniferyl-, and sinapyl alcohol) to their corresponding aldehydes. Can use cinnamyl alcohol and derivatives, as well as beta-O-glycosylated form of coniferyl alcohol (coniferin) as substrate.

Reactions catalysed:
Cinnamaldehyde + NADPH + Hydrogen Ion => Cinnamyl alcohol + NADP

Enzyme or complex: cinnamyl-alcohol dehydrogenase (Berberine bridge enzyme-like 13, At1g30760, UniProt Q93ZA3)